SynGO synapse annotation of Efna5
Organism: Mus musculus
Type: Gene Ontology causal activity model
Rationale: Fig.7 EphrinA5 is expressed in pyramidal neurons Literal: "To identify the pattern of ephrinA5 expression in the cingulate cortex during perisomatic puncta development, ISH of ephrinA5 transcripts was performed at P15. EphrinA5 messenger RNA (mRNA) labeling was observed in the cingulate cortex (PFC), primary somatosensory (S1), and visual (V1) cortical areas (Fig. 7A). EphrinA5 transcripts were evident in all cortical layers (Fig. 7B,D,E). No labeling was observed with the control sense probe (Fig. 7C). At higher magnification, ephrinA5 mRNA labeling could be seen in soma of large cells with pyramidal neuron morphology (Fig. 7F, dashed lines) with no labeling by the control sense probe (Fig. 7I). Higher levels of ephrinA5 mRNA were observed in S1 and V1 as compared with the cingulate cortex (Fig. 7B--H). It was not possible to determine if smaller labeled soma represented other cell types, such as interneurons, astroglia, or pyramidal somal segments. The overall distribution of ephrin mRNA (Fig. 7B,D,E) was consistent with pyramidal neuron expression, in accord with previous reports in the cortical plate (E16-P7) (Castellani et al. 1998; Gao et al. 1998; Mackarehtschian et al. 1999) and atlas expression patterns (Max Planck Institute for Biophysical Chemistry, www.genepaint.org; and Allen Institute for Brain Science, http://developingmouse.brain-map.org). Although ephrinA5 may be expressed in several cell types in the cingulate cortex (Filosa et al. 2009), these results suggested that ephrinA5 in pyramidal neurons may interact with an EphA3/NCAM complex on basket cell processes to constrain perisomatic innervation." Fig.8 NCAM and EphA3 form a molecular complex that binds EphrinA5. Literal: "Physical interaction between EphA receptors and transmembrane NCAM isoforms (140 and 180 kDa) was investigated by coimmunoprecipitation from mouse forebrain during the maximal period of interneuron synaptogenesis (P15--P21) to determine if the effects of NCAM and ephrinA5 on inhibitory synapses may be mediated by association of these proteins. Among NCAM isoforms, NCAM140 is preferentially localized to growth cones and axons of developing neurons, whereas NCAM180 is enriched at the postsynaptic membrane in mature neurons (Sytnyk et al. 2006). NCAM120, the GPI-linked isoform, is predominantly localized to glia. The postnatally expressed EphA receptors, EphA3, EphA4, and EphA7 (Mackarehtschian et al. 1999; Yun et al. 2003; Miller et al. 2006), were immunoprecipitated from postnatal forebrain lysates (P21) with specific antibodies, and coimmunoprecipitation of NCAM isoforms was examined by western blotting. NCAM140, and to a lesser extent NCAM180 and NCAM120, coimmunoprecipitated with EphA3 (135 kDa) at both stages (Fig. 8A). Only a small amount of PSA-NCAM (~200 to 250 kDa) was present at these stages, as indicated by a broader band above 180 kDa in lysates. PSA-NCAM did not appear to coimmunoprecipitate significantly with EphA3, as there was no discernible band above the NCAM180 band in the immunoprecipitations. Only a small amount of NCAM coimmunoprecipitated with EphA4 and none with EphA7 (Fig. 8A). NCAM also did not associate with Neurexin 1 (NRXN-1, presynaptic) and Neuroligin 2 (NL-2, postsynaptic), which are unrelated adhesion molecules present at developing inhibitory synapses (Fig. 8A). To further investigate whether PSA-NCAM associated with EphA3, brain lysates from P8 mice, which express higher levels of PSA-NCAM than at later stages, were treated with endo-N for 1 h to remove PSA. At P8, NCAM was predominantly polysialylated with smaller amounts of non-PSA NCAM140 and NCAM180 present in the lysate (Fig. 8B). Endo-N treatment converted the broad ~200 to 250 kDa PSA-NCAM band to 140 and 180 kDa bands, representing the 2 major transmembrane isoforms of NCAM. Immunoblotting for PSA indicated that the majority of NCAM140 and NCAM180 in the endo-N-treated samples lacked PSA. However, there was a small amount of residual PSA ( >180 kDa) in the lysate due to incomplete digestion (Fig. 8B). NCAM140, and to a much lesser extent, NCAM180, coimmunoprecipitated with EphA3 from nontreated control lysates. The NCAM species that associated with EphA3 were not recognized by PSA antibodies and continued to associate with EphA3 when immunoprecipitated from endo- N--treated lysates (Fig. 8B). An unidentified high molecular weight PSA species did coimmunoprecipitate with EphA3 from control but not endo-N--treated lysates (Fig. 8B). This species was not recognized by NCAM-specific antibodies in the immunoprecipitation lanes, in contrast to PSA-NCAM, which was readily detected in the lysates, suggesting that this high molecular weight species is distinct from NCAM. Also, it does not correspond in size to other polysialylated proteins present at lower levels in brain compared with PSA-NCAM, such as SynCAM1 (Galuska et al. 2010), and polysialyltransferases (Muhlenhoff et al. 1996; Close and Colley 1998). We also performed coimmunoprecipitation of NCAM140 and EphA3 from lysates of transfected HEK293T cells, where NCAM is not polysialylated. NCAM140 and smaller amounts of an NCAM cleavage fragment readily coimmunoprecipitated with EphA3 from transfected cell lysates (Fig. 8C). EphA3 immunoprecipitation from untransfected cells showed no NCAM. The 2 EphA3 bands may represent differentially glycosylated forms in HEK293T cells. To determine whether the association of NCAM with EphA3 was mediated by binding determinants in the NCAM extracellular domain, HEK293T cells expressing EphA3 alone were preincubated with Fc fusion proteins comprising the full-length NCAM extracellular domain (NCAM-Fc) and complexes precipitated with Protein A/G agarose beads in pulldown assays. NCAM-Fc proteins efficiently bound EphA3 (Fig. 8D) and demonstrated an association between the NCAM extracellular domain and EphA3. An association of NCAM140 or NCAM180 with ephrinA5 was then investigated in pull-down assays in which ephrinA5-Fc was added to HEK293T cell lysates expressing NCAM140, NCAM180, or EphA3 as a control. Pulldown assays with Protein A/G agarose beads showed no association of NCAM140 or NCAM180 with ephrinA5-Fc, whereas ephrinA5-Fc readily bound to EphA3 (Fig. 8D). Trace amounts of endogenous EphA3 in HEK293T cells were pulled down with ephrinA5-Fc from cells transfected with pcDNA3, NCAM140, or NCAM180. Together, these results show that non-PSA NCAM140 associated preferentially with EphA3 through the extracellular domain of NCAM, without direct association with the ephrinA5 ligand.". Experimental description: Knock out mouse for ephrinA5 was used: Literal from M&M: "EphA3 null (Vaidya et al. 2003), ephrinA3 null, ephrinA5 null (Cutforth et al. 2003), ephrinA2/3/5 triple null (Pfeiffenberger et al. 2005), bacterial artificial chromosome (BAC) transgenic GAD67--enhanced green fluorescent protein (EGFP) (Chattopadhyaya et al. 2004), and wild-type (WT)"
Gene products: Efna5

Annotated activities:
1. activity of Efna5 [cell fractionation, direct assay, knockout, qualitative western immunoblotting: PMID 22275477]
   part of: synaptic membrane adhesion (occurs in GABA-ergic synapse (part of cerebral cortex)) [PMID 22275477]